Relations of Homo sapiens KALRN in HumanCyc, through Pathway Commons
The pairs below are inferred automatically from reactions and complexes. Any citations are for those, not for the pair itself.

KALRN catalyses a step that follows the step catalysed by OGA [PMID 11788610].